Hypothetical model for Rad18-dependent activation of the FA pathway in response to bulky DNA adducts
Rad18-mediated Translesion Synthesis of Bulky DNA Adducts Is Coupled to Activation of the Fanconi Anemia DNA Repair Pathway. Ihn Young Song, et al. J Biol Chem. 2010 Oct 8;285(41):31525-31536. PMC2951227, F7

Hypothetical model for Rad18-dependent activation of the FA pathway in response to bulky DNA adducts. Bulky DNA adducts cause uncoupling of replicative helicase (Mcm2–7) and DNA polymerase activities (step 1). The ensuing accumulation of replication protein A-coated ssDNA recruits the Rad18-pol η complex leading to PCNA mono-ubiquitylation (step 2). Potentially, mono-ubiquitinated PCNA might promote FA pathway activation via pol η-independent mechanisms (step 3, pathway depicted on left-hand side). Alternatively, engagement of pol η or other DNA TLS polymerases with mono-ubiquitinated PCNA might generate protein complexes and/or DNA structures that facilitate the recruitment of FA core complex members to sites of replication stalling, promoting FANCD2-FANCI ubiquitination (step 3, pathway depicted on right-hand side).

Candidate Homo sapiens genes, from OCR of the figure and alias matching: POLN, RAD18, PCNA, MCM4, MCM7, MCM3, MCM2, MCM5, MCM6
